Regulator: 4-[[(2S)-2-(3-chlorophenyl)-2-hydroxyethyl]amino]-3-[4-methyl-6-(4-morpholinyl)-1,3-dihydrobenzimidazol-2-ylidene]-2-pyridinone
Type: chemical
Organism: Homo sapiens
Identifier: CHEBI:91454

Targets:
4-[[(2S)-2-(3-chlorophenyl)-2-hydroxyethyl]amino]-3-[4-methyl-6-(4-morpholinyl)-1,3-dihydrobenzimidazol-2-ylidene]-2-pyridinone (chemical) down-regulates IGF1R by chemical inhibition. Other
4-[[(2S)-2-(3-chlorophenyl)-2-hydroxyethyl]amino]-3-[4-methyl-6-(4-morpholinyl)-1,3-dihydrobenzimidazol-2-ylidene]-2-pyridinone (chemical) down-regulates INSR by chemical inhibition. Other